# HrcA regulon

Organism: Staphylococcus carnosus subsp. carnosus TM300
Source: RegPrecise 3
Regulator type: Transcription factor
Regulation mode: repressor
Size: 6 genes in 2 operons
Method: comparative genomics reconstruction; positions are relative to the first gene's start codon

Regulated operons:
Operon hrcA-grpE-dnaK-dnaJ
  Site: TTAGCACTTGAGAGAAGAGAGTGCTAA at -38 (score 6.8)
  hrcA (Sca_1204): heat-inducible transcription repressor HrcA
  grpE (Sca_1203): heat shock molecular chaperone protein GrpE
  dnaK (Sca_1202): chaperone protein DnaK
  dnaJ (Sca_1201): chaperone protein dnaJ
Operon groES-groEL
  Site: TTAGCACTCAATAATCAAGAGTGCTAA at -98 (score 7.6)
  groES (Sca_1541): chaperonin GroES protein
  groEL (Sca_1540): chaperonin GroEL protein

Biological process: Heat shock response
Effector: Heat shock
Regulator family: HrcA
Regulator locus tag: Sca_1204
Regulog: HrcA - Staphylococcaceae
